SgaR regulon
Streptococcus suis 05ZYH33, RegPrecise 3

Biological process: Ascorbate utilization
Effector: HPr, phosphocarrier protein; SgaB, ascorbate-specific PTS system EIIB component
Regulator family: BglG
Regulator locus tag: SSU05_2056
Regulog: SgaR - Streptococcaceae
Regulator type: Transcription factor
Regulation mode: repressor
Size: 9 genes in 2 operons
Method: comparative genomics reconstruction; positions are relative to the first gene's start codon

Regulated operons:
- sgaT-sgaB-sgaC-sgaH-sgaU-sgaE-SAG1816-sgaR. Site: AACACAAGCCTGTGCT at -93 (score 5.2). Genes: sgaT (SSU05_2063): Ascorbate-specific PTS system, EIIC component; sgaB (SSU05_2062): Ascorbate-specific PTS system, EIIB component (EC 2.7.1.69); sgaC (SSU05_2061): Ascorbate-specific PTS system, EIIA component (EC 2.7.1.-); sgaH (SSU05_2060): 3-keto-L-gulonate 6-phosphate decarboxylase; sgaU (SSU05_2059): L-xylulose 5-phosphate 3-epimerase (EC 5.1.3.-); sgaE (SSU05_2058): L-ribulose-5-phosphate 4-epimerase (EC 5.1.3.4); SAG1816 (SSU05_2057): Conserved hypothetical protein; sgaR (SSU05_2056): Ascorbate utilization transcriptional regulator SgaR, BglG family.
- sgaG. Site: AACACAAGCCTGTGTT at -92 (score 5.7). Genes: sgaG (SSU05_2055): Predicted L-ascorbate-6-phosphate lactonase (EC 3.1.1.-).
